Organism: Homo sapiens

Receptors in cell-cell communication lists:
- NEGR1 (Neuronal growth regulator 1): listed by Cellinker (via LIANA), NicheNet v2

Ligand: KIR2DS3
Protein name: Killer cell immunoglobulin-like receptor 2DS3